6-hydroxy-5-((p- sulfophenyl)azo)-2-naphthalenesulfonic acid disodium salt
Bos taurus, Comparative Toxicogenomics Database, MeSH C005842

Interactions in context:
- 6-hydroxy-5-((p- sulfophenyl)azo)-2-naphthalenesulfonic acid disodium salt binds to and results in decreased activity of CAT protein (PMID 31301288)
- Curcumin promotes the reaction [6-hydroxy-5-((p- sulfophenyl)azo)-2-naphthalenesulfonic acid disodium salt binds to and results in decreased activity of CAT protein] (PMID 31301288)
